prostaglandin E2 + NADP(+) = 15-oxoprostaglandin E2 + NADPH + H(+)
Rhea reaction RHEA:63476

Left side:
- prostaglandin E2 [prostaglandin E2(1−)]: CHEBI:606564; formula C20H31O5, charge -1; SMILES CCCCC[C@H](O)/C=C/[C@H]1[C@H](O)CC(=O)[C@@H]1C/C=C\CCCC(=O)[O-]
- NADP(+) [NADP(3−)]: CHEBI:58349; formula C21H25N7O17P3, charge -3; SMILES NC(=O)c1ccc[n+]([C@@H]2O[C@H](COP(=O)([O-])OP(=O)([O-])OC[C@H]3O[C@@H](n4cnc5c(N)ncnc54)[C@H](OP(=O)([O-])[O-])[C@@H]3O)[C@@H](O)[C@H]2O)c1
Right side:
- 15-oxoprostaglandin E2 [15-dehydro-prostaglandin E2(1−)]: CHEBI:57400; formula C20H29O5, charge -1; SMILES CCCCCC(=O)/C=C/[C@H]1[C@H](O)CC(=O)[C@@H]1C/C=C\CCCC(=O)[O-]
- NADPH [NADPH(4−)]: CHEBI:57783; formula C21H26N7O17P3, charge -4; SMILES NC(=O)C1=CN([C@@H]2O[C@H](COP(=O)([O-])OP(=O)([O-])OC[C@H]3O[C@@H](n4cnc5c(N)ncnc54)[C@H](OP(=O)([O-])[O-])[C@@H]3O)[C@@H](O)[C@H]2O)C=CC1
- H(+) [hydron]: CHEBI:15378; formula H, charge 1; SMILES [H+]
Reaction SMILES (left to right): CCCCC[C@H](O)/C=C/[C@H]1[C@H](O)CC(=O)[C@@H]1C/C=C\CCCC(=O)[O-].NC(=O)C1=CC=C[N+]([C@@H]2O[C@H](COP(=O)([O-])OP(=O)([O-])OC[C@H]3O[C@@H](N4C=NC5=C4N=CN=C5N)[C@H](OP(=O)([O-])[O-])[C@@H]3O)[C@@H](O)[C@H]2O)=C1>>CCCCCC(=O)/C=C/[C@H]1[C@H](O)CC(=O)[C@@H]1C/C=C\CCCC(=O)[O-].NC(=O)C1=CN([C@@H]2O[C@H](COP(=O)([O-])OP(=O)([O-])OC[C@H]3O[C@@H](N4C=NC5=C4N=CN=C5N)[C@H](OP(=O)([O-])[O-])[C@@H]3O)[C@@H](O)[C@H]2O)C=CC1.[H+]
Status: approved, chemically balanced.
Gene Ontology function: GO:0004090 carbonyl reductase (NADPH) activity
Specific form of: a secondary alcohol + NADP(+) = a ketone + NADPH + H(+) (RHEA:19257)

Enzymes curated in Swiss-Prot (8 proteins, 8 organisms):
- Sus scrofa (Pig): CBR1, Carbonyl reductase [NADPH] 1 (Q28960; physiological direction left-to-right; experimental; PMID:1597188)
- Bos taurus (Bovine): CBR1, Carbonyl reductase [NADPH] 1 (Q3SZD7; physiological direction left-to-right; by similarity)
- Homo sapiens (Human): CBR1, Carbonyl reductase [NADPH] 1 (P16152; physiological direction left-to-right; by similarity)
- Macaca fascicularis (Crab-eating macaque) (Cynomolgus monkey): CBR1, Carbonyl reductase [NADPH] 1 (Q8MI29; physiological direction left-to-right; by similarity)
- Mus musculus (Mouse): Cbr1, Carbonyl reductase [NADPH] 1 (P48758; physiological direction left-to-right; by similarity)
- Oryctolagus cuniculus (Rabbit): CBR1, Carbonyl reductase [NADPH] 1 (P47844; physiological direction left-to-right; by similarity)
- Pongo abelii (Sumatran orangutan) (Pongo pygmaeus abelii): CBR1, Carbonyl reductase [NADPH] 1 (Q5RCU5; physiological direction left-to-right; by similarity)
- Rattus norvegicus (Rat): Cbr1, Carbonyl reductase [NADPH] 1 (P47727; physiological direction left-to-right; by similarity)

Literature: PMID:1597188
